Reaction: trans,octacis-decaprenylphospho-beta-D-mannose (MNXM1369515) + 1,6-alpha-D-Mannosyloligosaccharide (MNXM741497) = trans,octa-cis-decaprenyl phosphate (MNXM1371455) + 1,6-alpha-D-Mannosyl-1,6-alpha-D-mannosyloligosaccharide (MNXM735374)
Not balanced or not checked.

The same reaction in each source database:
- ModelSEED: beta-D-Mannosylphosphodecaprenol + 1,6-alpha-D-Mannosyloligosaccharide = H+ + Decaprenol phosphate + 1,6-alpha-D-Mannosyl-1,6-alpha-D-mannosyloligosaccharide

Names: R06046; beta-mannosylphosphodecaprenol--mannooligosaccharide 6-mannosyltransferase
EC numbers: 2.4.1.199 (beta-mannosylphosphodecaprenol--mannooligosaccharide 6-mannosyltransferase)
Source identifiers: ModelSEED rxn07019
MetaNetX MNXR135457
